Reactions recorded in BMDB (Bos taurus)

DG(19:0/i-22:0/0:0) + Stearoyl-CoA => TG(19:0/i-22:0/18:0) + Coenzyme A; enzyme: diacylglycerol o-acyltransferase 1
DG(19:0/i-24:0/0:0) + Lauroyl-CoA => TG(19:0/i-24:0/12:0) + Coenzyme A; enzyme: diacylglycerol o-acyltransferase 1
DG(19:0/i-24:0/0:0) + Tridecanoyl-CoA => TG(19:0/i-24:0/13:0) + Coenzyme A; enzyme: diacylglycerol o-acyltransferase 1
DG(19:0/i-24:0/0:0) + Palmityl-CoA => TG(19:0/i-24:0/16:0) + Coenzyme A; enzyme: diacylglycerol o-acyltransferase 1
DG(19:0/i-24:0/0:0) + Heptadecanoyl CoA => TG(19:0/i-24:0/17:0) + Coenzyme A; enzyme: diacylglycerol o-acyltransferase 1
DG(19:0/i-24:0/0:0) + Stearoyl-CoA => TG(19:0/i-24:0/18:0) + Coenzyme A; enzyme: diacylglycerol o-acyltransferase 1
DG(20:0/a-21:0/0:0) + Lauroyl-CoA => TG(20:0/a-21:0/12:0)[rac] + Coenzyme A; enzyme: diacylglycerol o-acyltransferase 1
DG(a-21:0/12:0/0:0) + Lauroyl-CoA => TG(a-21:0/12:0/12:0)[rac] + Coenzyme A; enzyme: diacylglycerol o-acyltransferase 1
DG(a-21:0/12:0/0:0) + Tridecanoyl-CoA => TG(a-21:0/12:0/13:0)[rac] + Coenzyme A; enzyme: diacylglycerol o-acyltransferase 1
DG(a-21:0/12:0/0:0) + Palmityl-CoA => TG(a-21:0/12:0/16:0)[rac] + Coenzyme A; enzyme: diacylglycerol o-acyltransferase 1
DG(a-21:0/12:0/0:0) + Heptadecanoyl CoA => TG(a-21:0/12:0/17:0)[rac] + Coenzyme A; enzyme: diacylglycerol o-acyltransferase 1
DG(a-21:0/12:0/0:0) + Stearoyl-CoA => TG(a-21:0/12:0/18:0)[rac] + Coenzyme A; enzyme: diacylglycerol o-acyltransferase 1
DG(a-21:0/13:0/0:0) + Tridecanoyl-CoA => TG(a-21:0/13:0/13:0)[rac] + Coenzyme A; enzyme: diacylglycerol o-acyltransferase 1
DG(a-21:0/13:0/0:0) + Palmityl-CoA => TG(a-21:0/13:0/16:0)[rac] + Coenzyme A; enzyme: diacylglycerol o-acyltransferase 1
DG(a-21:0/13:0/0:0) + Heptadecanoyl CoA => TG(a-21:0/13:0/17:0)[rac] + Coenzyme A; enzyme: diacylglycerol o-acyltransferase 1
DG(a-21:0/13:0/0:0) + Stearoyl-CoA => TG(a-21:0/13:0/18:0)[rac] + Coenzyme A; enzyme: diacylglycerol o-acyltransferase 1
DG(a-21:0/14:0/0:0) + Palmityl-CoA => TG(a-21:0/14:0/16:0)[rac] + Coenzyme A; enzyme: diacylglycerol o-acyltransferase 1
DG(a-21:0/14:0/0:0) + Heptadecanoyl CoA => TG(a-21:0/14:0/17:0)[rac] + Coenzyme A; enzyme: diacylglycerol o-acyltransferase 1
DG(a-21:0/14:0/0:0) + Stearoyl-CoA => TG(a-21:0/14:0/18:0)[rac] + Coenzyme A; enzyme: diacylglycerol o-acyltransferase 1
DG(a-21:0/15:0/0:0) + Palmityl-CoA => TG(a-21:0/15:0/16:0)[rac] + Coenzyme A; enzyme: diacylglycerol o-acyltransferase 1
DG(a-21:0/15:0/0:0) + Heptadecanoyl CoA => TG(a-21:0/15:0/17:0)[rac] + Coenzyme A; enzyme: diacylglycerol o-acyltransferase 1
DG(a-21:0/15:0/0:0) + Stearoyl-CoA => TG(a-21:0/15:0/18:0)[rac] + Coenzyme A; enzyme: diacylglycerol o-acyltransferase 1
DG(a-21:0/16:0/0:0) + Palmityl-CoA => TG(a-21:0/16:0/16:0)[rac] + Coenzyme A; enzyme: diacylglycerol o-acyltransferase 1
DG(a-21:0/16:0/0:0) + Heptadecanoyl CoA => TG(a-21:0/16:0/17:0)[rac] + Coenzyme A; enzyme: diacylglycerol o-acyltransferase 1
DG(a-21:0/16:0/0:0) + Stearoyl-CoA => TG(a-21:0/16:0/18:0)[rac] + Coenzyme A; enzyme: diacylglycerol o-acyltransferase 1
DG(a-21:0/17:0/0:0) + Heptadecanoyl CoA => TG(a-21:0/17:0/17:0)[rac] + Coenzyme A; enzyme: diacylglycerol o-acyltransferase 1
DG(a-21:0/17:0/0:0) + Stearoyl-CoA => TG(a-21:0/17:0/18:0)[rac] + Coenzyme A; enzyme: diacylglycerol o-acyltransferase 1
DG(a-21:0/18:0/0:0) + Stearoyl-CoA => TG(a-21:0/18:0/18:0)[rac] + Coenzyme A; enzyme: diacylglycerol o-acyltransferase 1
DG(a-21:0/a-21:0/0:0) + Lauroyl-CoA => TG(a-21:0/a-21:0/12:0)[rac] + Coenzyme A; enzyme: diacylglycerol o-acyltransferase 1
DG(a-21:0/a-21:0/0:0) + Tridecanoyl-CoA => TG(a-21:0/a-21:0/13:0)[rac] + Coenzyme A; enzyme: diacylglycerol o-acyltransferase 1
DG(a-21:0/a-21:0/0:0) + Palmityl-CoA => TG(a-21:0/a-21:0/16:0)[rac] + Coenzyme A; enzyme: diacylglycerol o-acyltransferase 1
DG(a-21:0/a-21:0/0:0) + Heptadecanoyl CoA => TG(a-21:0/a-21:0/17:0)[rac] + Coenzyme A; enzyme: diacylglycerol o-acyltransferase 1
DG(a-21:0/a-21:0/0:0) + Stearoyl-CoA => TG(a-21:0/a-21:0/18:0)[rac] + Coenzyme A; enzyme: diacylglycerol o-acyltransferase 1
DG(a-25:0/12:0/0:0) + Lauroyl-CoA => TG(a-25:0/12:0/12:0)[rac] + Coenzyme A; enzyme: diacylglycerol o-acyltransferase 1
DG(a-25:0/12:0/0:0) + Tridecanoyl-CoA => TG(a-25:0/12:0/13:0)[rac] + Coenzyme A; enzyme: diacylglycerol o-acyltransferase 1
DG(a-25:0/12:0/0:0) + Palmityl-CoA => TG(a-25:0/12:0/16:0)[rac] + Coenzyme A; enzyme: diacylglycerol o-acyltransferase 1
DG(a-25:0/12:0/0:0) + Heptadecanoyl CoA => TG(a-25:0/12:0/17:0)[rac] + Coenzyme A; enzyme: diacylglycerol o-acyltransferase 1
DG(a-25:0/12:0/0:0) + Stearoyl-CoA => TG(a-25:0/12:0/18:0)[rac] + Coenzyme A; enzyme: diacylglycerol o-acyltransferase 1
DG(a-25:0/13:0/0:0) + Tridecanoyl-CoA => TG(a-25:0/13:0/13:0)[rac] + Coenzyme A; enzyme: diacylglycerol o-acyltransferase 1
DG(a-25:0/13:0/0:0) + Palmityl-CoA => TG(a-25:0/13:0/16:0)[rac] + Coenzyme A; enzyme: diacylglycerol o-acyltransferase 1
DG(a-25:0/13:0/0:0) + Heptadecanoyl CoA => TG(a-25:0/13:0/17:0)[rac] + Coenzyme A; enzyme: diacylglycerol o-acyltransferase 1
DG(a-25:0/13:0/0:0) + Stearoyl-CoA => TG(a-25:0/13:0/18:0)[rac] + Coenzyme A; enzyme: diacylglycerol o-acyltransferase 1
DG(a-25:0/14:0/0:0) + Palmityl-CoA => TG(a-25:0/14:0/16:0)[rac] + Coenzyme A; enzyme: diacylglycerol o-acyltransferase 1
DG(a-25:0/14:0/0:0) + Heptadecanoyl CoA => TG(a-25:0/14:0/17:0)[rac] + Coenzyme A; enzyme: diacylglycerol o-acyltransferase 1
DG(a-25:0/14:0/0:0) + Stearoyl-CoA => TG(a-25:0/14:0/18:0)[rac] + Coenzyme A; enzyme: diacylglycerol o-acyltransferase 1
DG(a-25:0/15:0/0:0) + Palmityl-CoA => TG(a-25:0/15:0/16:0)[rac] + Coenzyme A; enzyme: diacylglycerol o-acyltransferase 1
DG(a-25:0/15:0/0:0) + Heptadecanoyl CoA => TG(a-25:0/15:0/17:0)[rac] + Coenzyme A; enzyme: diacylglycerol o-acyltransferase 1
DG(a-25:0/15:0/0:0) + Stearoyl-CoA => TG(a-25:0/15:0/18:0)[rac] + Coenzyme A; enzyme: diacylglycerol o-acyltransferase 1
DG(a-25:0/16:0/0:0) + Palmityl-CoA => TG(a-25:0/16:0/16:0)[rac] + Coenzyme A; enzyme: diacylglycerol o-acyltransferase 1
DG(a-25:0/16:0/0:0) + Heptadecanoyl CoA => TG(a-25:0/16:0/17:0)[rac] + Coenzyme A; enzyme: diacylglycerol o-acyltransferase 1
DG(a-25:0/16:0/0:0) + Stearoyl-CoA => TG(a-25:0/16:0/18:0)[rac] + Coenzyme A; enzyme: diacylglycerol o-acyltransferase 1
DG(a-25:0/17:0/0:0) + Heptadecanoyl CoA => TG(a-25:0/17:0/17:0)[rac] + Coenzyme A; enzyme: diacylglycerol o-acyltransferase 1
DG(a-25:0/17:0/0:0) + Stearoyl-CoA => TG(a-25:0/17:0/18:0)[rac] + Coenzyme A; enzyme: diacylglycerol o-acyltransferase 1
DG(a-25:0/18:0/0:0) + Stearoyl-CoA => TG(a-25:0/18:0/18:0)[rac] + Coenzyme A; enzyme: diacylglycerol o-acyltransferase 1
DG(a-25:0/a-25:0/0:0) + Lauroyl-CoA => TG(a-25:0/a-25:0/12:0)[rac] + Coenzyme A; enzyme: diacylglycerol o-acyltransferase 1
DG(a-25:0/a-25:0/0:0) + Tridecanoyl-CoA => TG(a-25:0/a-25:0/13:0)[rac] + Coenzyme A; enzyme: diacylglycerol o-acyltransferase 1
DG(a-25:0/a-25:0/0:0) + Palmityl-CoA => TG(a-25:0/a-25:0/16:0)[rac] + Coenzyme A; enzyme: diacylglycerol o-acyltransferase 1
DG(a-25:0/a-25:0/0:0) + Heptadecanoyl CoA => TG(a-25:0/a-25:0/17:0)[rac] + Coenzyme A; enzyme: diacylglycerol o-acyltransferase 1
DG(a-25:0/a-25:0/0:0) + Stearoyl-CoA => TG(a-25:0/a-25:0/18:0)[rac] + Coenzyme A; enzyme: diacylglycerol o-acyltransferase 1
DG(i-19:0/i-21:0/0:0) + Lauroyl-CoA => TG(i-19:0/i-21:0/12:0) + Coenzyme A; enzyme: diacylglycerol o-acyltransferase 1